OR5V1 (olfactory receptor, family 5, subfamily V, member 1)
Signalling relations curated in SPIKE. Organism: Homo sapiens.

- Member of: Olfactory receptors-F5 (family)